The PAI-1 (I) conformations as well as its interactions with plasminogen activators (PAs, E) and cofactor vitronectin
Targeting PAI-1 in Cardiovascular Disease: Structural Insights Into PAI-1 Functionality and Inhibition. Machteld Sillen, et al. Front Cardiovasc Med. 2020;7:622473. PMC7782431, F2

Schematic overview of the PAI-1 (I) conformations as well as its interactions with plasminogen activators (PAs, E) and cofactor vitronectin. Following the formation of a non-covalent PAI-1/PA Michaelis complex (EI), the P1-P1′ bond is cleaved to generate an acyl-enzyme intermediate (E~I). From here on, the reaction proceeds through a branched pathway, resulting in either the formation of an irreversible inhibitory complex (E-I) or the generation of cleaved PAI-1 (I*) due to the hydrolysis of the acyl-enzyme intermediate. PAI-1 is shown in white; the central β-sheet A of the PAI-1 molecule in blue; the flexible reactive center loop (RCL) in red, and Arg346 and Met347 (P1-P1′) of the reactive center are indicated by magenta and cyan spheres, respectively. The PA is shown in green. Vitronectin is shown in orange. PDB structures 1DVN (), 1DB2 (), 5BRR (), 3EOX (), 1EZX (), 1H4W (), and 1OC0 () were used to generate this figure. Figure adapted from Sillen et al. ().

Text mining of the figure suggests these Homo sapiens genes: VTN, SERPINE1, TNFSF10
